A drug

Properties:
Formula: C14H12O3S
Exact mass: 260.0507
Mol weight: 260.31

Efficacy:
Analgesic, Anti-inflammatory, COX inhibitor

Targets:
PTGS1 (COX1)
PTGS2 (COX2)

Pathways of the targets:
Arachidonic acid metabolism (hsa00590)

Class:
Anti-inflammatory
DG01504  Nonsteroidal anti-inflammatory drug (NSAID)
DG01908  Anti-inflammatory drug, propionic acid derivative

This drug is Tiaprofenic acid (JAN/INN).
KEGG drug D01325
Also called: Surgam (TN)

Classification:
Anatomical Therapeutic Chemical (ATC) classification > M MUSCULO-SKELETAL SYSTEM > M01 ANTIINFLAMMATORY AND ANTIRHEUMATIC PRODUCTS > M01A ANTIINFLAMMATORY AND ANTIRHEUMATIC PRODUCTS, NON-STEROIDS > M01AE Propionic acid derivatives > M01AE11 Tiaprofenic acid
Drug groups > Anti-inflammatory > DG01504  Nonsteroidal anti-inflammatory drug (NSAID) > DG01908  Anti-inflammatory drug, propionic acid derivative
Target-based classification of drugs > Enzymes > Oxidoreductases (EC1) > Prostaglandin synthase > PTGS1 (COX1)
Target-based classification of drugs > Enzymes > Oxidoreductases (EC1) > Prostaglandin synthase > PTGS2 (COX2)

Comment:
Propionic acid derivative
ATC code: M01AE11

Cross-references:
CAS: 33005-95-7
PubChem: 7848388
LigandBox: D01325
NIKKAJI: J3.176C
